Glycan: (GalNAc)1 (GlcA)1 (LFuc)2 (S)2
KEGG glycan G07538

## Properties
Mass: 849.8
Composition: (GalNAc)1 (GlcA)1 (LFuc)2 (S)2

## Cross-references
CCSD
GlyTouCan: G55375GO
JCGGDB: JCGG-STR013276
